a hydroxy polyunsaturated fatty acid (cpd37321) in ModelSEED biochemistry

formula CH2O3R, charge 0; SMILES O=C(O)*O

Synonyms: hydroxy PUFA; hydroxy polyunsaturated fatty acid anions

ChEBI 131871

Formed in:
- 2 GSH + a hydroperoxy polyunsaturated fatty acid <=> H2O + Oxidized glutathione + a hydroxy polyunsaturated fatty acid (rxn49251)
- NADPH + H+ + a hydroperoxy polyunsaturated fatty acid <=> H2O + NADP + a hydroxy polyunsaturated fatty acid (rxn53033)